# UDP-glucose:O-linked fucose beta-1,3-glucosyltransferase
KEGG ortholog K13675
Symbol: B3GALTL
EC: 2.4.1.-

[Reactions catalysed]
  UDP-D-glucose + G13052 <=> UDP + G10981 (R09316)

[Pathways]
  Other types of O-glycan biosynthesis (map00514)

[Diseases]
  Peters anomaly (H01075)

[Functional classification]
  KEGG Orthology (KO) > Brite Hierarchies > Protein families: metabolism > Glycosyltransferases
  Glycosyltransferases > Glycan extension > O-Glycan

[Genes in model organisms]
  Homo sapiens (human): B3GLCT
  Mus musculus (house mouse): B3glct
  Drosophila melanogaster (fruit fly): CG9109
  Caenorhabditis elegans (nematode): ZC250.2
  Rattus norvegicus (rat): B3glct
  Danio rerio (zebrafish): b3glctb, b3glcta

[Cross-references]
  CAZy: GT31

[References]
  Sato T et al. Molecular cloning and characterization of a novel human beta1,3-glucosyltransferase, which is localized at the endoplasmic reticulum and  glucosylates O-linked fucosylglycan on thrombospondin type 1 repeat domain. Glycobiology 16:1194-206 (2006) doi:10.1093/glycob/cwl035
  Kozma K et al. Identification and characterization of abeta1,3-glucosyltransferase that synthesizes the Glc-beta1,3-Fuc disaccharide on thrombospondin type 1 repeats. J Biol Chem 281:36742-51 (2006) doi:10.1074/jbc.M605912200
